Text mining of the figure suggests these Mus musculus genes: Jak1, Jak2, oh

Caption: Schematic diagram illustrating the proposed signalling pathway involved in myricitrin's inhibition of LPS-induced inflammation-associated proteins in RAW264.7 cells. LPS activated the NOX2 (gp91phox/p47phox) pathway to enhance ROS generation, which in turn initiated the activation of JAK1, JAK2, and STAT1 and ultimately induced TNF-α, IL-6, MCP-1, and NO production and iNOS expression in RAW264.7 cells. Moreover, pretreatment with myricitrin inhibited LPS-induced inflammation via gp91phox/p47phox inhibition.
Paper: Myricitrin Modulates NADPH Oxidase-Dependent ROS Production to Inhibit Endotoxin-Mediated Inflammation by Blocking the JAK/STAT1 and NOX2/p47phox Pathways. Shimei Qi, et al. Oxid Med Cell Longev. 2017;2017:9738745. PMC5496130, F10
Pathway figure: Schematic diagram illustrating the proposed signalling pathway involved in myricitrin's inhibition of LPS-induced inflammation-associated proteins in RAW264.7 cells
